DAPK3 (Homo sapiens): relations recorded in Comparative Toxicogenomics Database
Gene-to-gene relations here were derived automatically, often by joining two papers through a shared chemical. They need not mean that one gene acts on the other.

DAPK3 has its expression controlled by PPARA [PMID 19710929].
DAPK3 is affected by (-)-epigallocatechin 3-gallate [PMID 22079256]; 5-aza-2'-deoxycytidine [PMID 19037991]; Aroclor 1254 [PMID 16934159]; N(alpha)-methyl-L-tryptophan [PMID 31054353]; Selenium [PMID 19244175]; Vitamin E [PMID 19244175]; benzo[a]pyrene [PMID 27901495]; butan-1-ol [PMID 29432896]; butanal [PMID 26079696]; cadmium atom [PMID 35301059]; caffeine [PMID 35688186]; cisplatin [PMID 27392435]; cobalt dichloride [PMID 19376846]; copper(II) sulfate [PMID 19549813]; coumarin [PMID 35688186]; cyclosporin A [PMID 20106945, 25562108]; ethanol [PMID 29432896]; isobutanol [PMID 29432896]; leflunomide [PMID 28988120]; motexafin gadolinium [PMID 16357179]; perfluorooctanoic acid [PMID 26879310]; pirinixic acid [PMID 19710929]; potassium chromate [PMID 22079256]; quercetin [PMID 35688186]; trichostatin A [PMID 24935251].
DAPK3 is affected by urethane [PMID 28818685]; valproic acid [PMID 23179753]; zinc acetate [PMID 16357179].